(-)-Vestitol
KEGG compound C16225

[Properties]
  Formula: C16H16O4
  Exact mass: 272.1049
  Mol weight: 272.29

[Reactions]
  Medicarpin + NADPH + H+ <=> (-)-Vestitol + NADP+ (R07739, EC 1.23.1.-)

[Pathways]
  Isoflavonoid biosynthesis (map00943)
  Biosynthesis of secondary metabolites (map01110)

[Classification]
  Lipids > PK  Polyketides > PK12 Flavonoids > PK1208 Isoflavans
  Phytochemical compounds > Flavonoids > Isoflavonoids > Isoflavanes

[Cross-references]
  CAS: 35878-41-2
  PubChem: 47205533
  ChEBI: 80392
  KNApSAcK: C00019387
  NIKKAJI: J11.830C
